Curated chemical-gene interactions, Comparative Toxicogenomics Database
Organism: Homo sapiens

Effects on cell and tissue processes:
- [geraniol affects acetate metabolic process] which affects the chemical synthesis of the compound, in Hep G2 Cells (PMID 23668785)

Compound: Oxysterols (MeSH D000072376)
